Reaction: (R)-lactate:ferricytochrome-c 2-oxidoreductase
KEGG reaction R00197

Equation:
(R)-Lactate + 2 Ferricytochrome c <=> Pyruvate + 2 Ferrocytochrome c + 2 H+

Compounds:
- Pyruvate (C00022, C3H4O3)
- H+ (C00080, H)
- Ferricytochrome c (C00125, C42H44FeN8O8S2R4)
- Ferrocytochrome c (C00126, C42H44FeN8O8S2R4)
- (R)-Lactate (C00256, C3H6O3)

Substrate-product pairs:
- Ferricytochrome c / Ferrocytochrome c (RC00016)
- Pyruvate / (R)-Lactate (RC00044)

Pathways:
- Pyruvate metabolism (map00620)
- Metabolic pathways (map01100)

Enzymes:
- D-lactate dehydrogenase (cytochrome) (EC 1.1.2.4)

Orthologs:
- D-lactate dehydrogenase (cytochrome) (LDHD, dld, K00102): human LDHD; budding yeast DLD1; Arabidopsis AT5G06580

Cross-references:
- RHEA: 13524
